Curated chemical-gene interactions, Comparative Toxicogenomics Database
Organism: Danio rerio

Interactions in context:
- the compound inhibits the reaction [Cadmium results in decreased expression of MSH6 mRNA] (PMID 23143036)

Compound: Butylated Hydroxytoluene (MeSH D002084)
